iECIAI39_1322: Alternate Carbon source
Organism: Escherichia coli IAI39
3 reactions and 5 genes.

- D Galactosamine [periplasm] + Phosphoenolpyruvate [cytosol] => D Galactosamine 6 phosphate [cytosol] + Pyruvate [cytosol]. D Galactosamine transport via PEPPyr  periplasm, encoded by ECIAI39_3635 and agaB and agaC and agaD.
- D Galactosamine 6 phosphate + H2O => Ammonium + D-Tagatose 6-phosphate in the cytosol. N Acetyl D Galactosamine 6 phosphate isomerase (EC 5.3.1.-), encoded by agaI.
- N Acetyl D galactosamine 6 phosphate + H2O => D Galactosamine 6 phosphate + Ammonium in the cytosol. D Galactosamine 6 phosphate isomerase, encoded by agaI.